PCYOX1 (prenylcysteine oxidase 1)
Signalling relations curated in SPIKE. Organism: Homo sapiens.

- Interacts with: EZH2 (Y2H) [PMID 11571280]; RBPMS (Y2H) [PMID 16189514]